Pathway figure: Comparative Transcriptome Analysis of Two Contrasting Chinese Cabbage (Brassica rapa L.) Genotypes Reveals That Ion Homeostasis Is a Crucial Biological Pathway Involved in the Rapid Adaptive Response to Salt Stress
Paper: Comparative Transcriptome Analysis of Two Contrasting Chinese Cabbage (Brassica rapa L.) Genotypes Reveals That Ion Homeostasis Is a Crucial Biological Pathway Involved in the Rapid Adaptive Response to Salt Stress. Na Li, et al. Front Plant Sci. 2021;12:683891. PMC8236865, F10

Caption: Proposed model of the salt stress response of Qinghua45 (QH) and Biyuchunhua (BY). Salt stress resulted in Chinese cabbage suffering from ion stress and osmotic stress. Na+ content increased under salt stress. Salt-tolerant plants promote the transport of sodium ions in vacuoles, increase calcium content through ER stress signaling VDAC and indirectly promote the transport of sodium ions to vacuoles through the SOS2pathway. Galactinol synthase and soluble protein content increased to balance the osmotic pressure.
